Cxm5, Cytochrome P450 (MITE MITE0000101; uniprot A0A290YXM6, genpept AVL27080.1)

Organism: Actinoplanes tsinanensis
Cluster: chuangxinmycin (MIBiG BGC0001485)
Cofactors: Heme, Fe
Atom number nine (in the SMARTS reaction) could be methylated, then this reaction leads to the final product

Reaction 1: heterocyclization
  O=C(O)C(S)Cc1c[nH]c2ccccc12 => O=C(O)C1Cc2c[nH]c3cccc(c23)S1 [intermediate]
  reaction SMARTS: [#8:1]=[#6:2](-[#6:4](-[#6:6]-[#6:7]1:[#6:15]2:[#6:10](:[#6:11]:[#6:12]:[#6:13]:[#6:14]:2):[nH:9]:[#6:8]:1)-[#16:5])-[#8:3]>>[#8:1]=[#6:2](-[#6:4]1-[#16:5]-[#6&H0:14]2:[#6:15]3:[#6:10](:[#6:11]:[#6:12]:[#6:13]:2):[nH:9]:[#6:8]:[#6:7]:3-[#6:6]-1)-[#8:3]
  evidence: Knock-out studies; doi:10.1016/j.apsb.2017.07.005

References: doi:10.1016/j.apsb.2017.07.005